hsa-miR-4799-5p
Homo sapiens, DIANA-TarBase

Experimentally supported targets (19):
ADNP2 CD164 CDC73 E2F4 GPR75-ASB3 H2AX KMT5B L2HGDH MAPK14 MKNK2 MRPL42 PALM2AKAP2 PI4K2B PTPRK SFMBT2 SLC71A1 TLR10 TRUB1 WSB1
